Causal activity model. Organism: Mus musculus.

1. activity of Scp2 [mutant phenotype: PMID 20395534]
   is causally upstream of or within step 2 (sterol transport) [mutant phenotype: PMID 20395534]

2. sterol transport
   occurs in: hepatocyte [PMID 20395534]

3. activity of Scp2 [mutant phenotype: PMID 20395534]
   is causally upstream of or within step 4 (cholesterol efflux) [mutant phenotype: PMID 20395534]

4. cholesterol efflux
   occurs in: hepatocyte [PMID 20395534]

5. activity of Scp2 [mutant phenotype: PMID 20395534]
   is causally upstream of or within step 6 (gene expression) [mutant phenotype: PMID 20395534]

6. gene expression
   input: Fabp1 [PMID 20395534]
   occurs in: hepatocyte [PMID 20395534]

7. activity of Fabp1 [genetic interaction: PMID 20395534]
   is causally upstream of or within step 8 (cholesterol efflux) [genetic interaction: PMID 20395534]

8. cholesterol efflux
   occurs in: hepatocyte [PMID 20395534]

9. protein binding, enabled by Scp2 [physical interaction: PMID 20395534]
   occurs in: hepatocyte [PMID 20395534]

10. protein binding, enabled by Scarb1 [physical interaction: PMID 20395534]
   occurs in: hepatocyte [PMID 20395534]
Other statements:
- Scp2
- cholesterol efflux
- hepatocyte
- molecular_function

Gene products: Fabp1, Scarb1, Scp2

Model: Fabp1, Scp2 mouse PMID:20395534